Reaction: Peptide (MNXM1104003) + 4-nitroaniline (MNXM2087) = Peptidyl-p-nitroanilide (MNXM168847) + H2O (WATER)
Not balanced or not checked.
Compounds:
- Peptide (MNXM1104003; sabiorkM:2562), C4H6N2O3*2, charge 0, SMILES [*]C(N)C(=O)NC([*])C(=O)O
- 4-nitroaniline (MNXM2087; chebi:17064), C6H6N2O2, charge 0, SMILES NC1=CC=C([N+](=O)[O-])C=C1
- Peptidyl-p-nitroanilide (MNXM168847; sabiorkM:23429)
- H2O (WATER; mnx:WATER), H2O, charge 0, SMILES [H]O[H]

The same reaction in each source database:
- SABIO-RK: H2O + Peptidyl-p-nitroanilide = Peptide + 4-Nitroaniline

Names: subtilisin; lactocepin
EC numbers: 3.4.21.62 (subtilisin); 3.4.21.96 (lactocepin)
Source identifiers: SABIO-RK 9582
MetaNetX MNXR133818
